Opcml, EphB2 mouse PMID:31577955
Organism: Mus musculus
Type: Gene Ontology causal activity model

Activities in causal order:
1. activity of Opcml [mutant phenotype: PMID 31577955]
   is causally upstream of or within cognition [mutant phenotype: PMID 31577955]
2. activity of Opcml [mutant phenotype: PMID 31577955]
   is causally upstream of or within ephrin receptor signaling pathway [mutant phenotype: PMID 31577955]
3. activity of Opcml [mutant phenotype: PMID 31577955]
   is causally upstream of or within step 4 (protein phosphorylation) [mutant phenotype: PMID 31577955]
4. protein phosphorylation
   input: Cfl1 [PMID 31577955]
5. activity of Opcml [mutant phenotype: PMID 31577955]
   is causally upstream of or within actin filament polymerization [mutant phenotype: PMID 31577955]
6. activity of Opcml [mutant phenotype: PMID 31577955]
   is causally upstream of or within actin filament organization [mutant phenotype: PMID 31577955]
7. activity of Opcml [mutant phenotype: PMID 31577955]
   is causally upstream of or within step 8 (dendritic spine organization) [mutant phenotype: PMID 31577955]
8. dendritic spine organization
   aripiprazole
9. activity of Opcml [mutant phenotype: PMID 31577955]
   is causally upstream of or within prepulse inhibition [mutant phenotype: PMID 31577955]
10. activity of Opcml [mutant phenotype: PMID 31577955]
   is causally upstream of or within response to xenobiotic stimulus [mutant phenotype: PMID 31577955]
11. protein binding, enabled by Opcml [physical interaction: PMID 31577955]
12. protein binding, enabled by Ephb2 [physical interaction: PMID 31577955]

Gene products: Cfl1, Ephb2, Opcml